MNXR157059: Exchange of ProArgCys

Reaction: Prolyl-Arginyl-Cysteine [side 1] = Prolyl-Arginyl-Cysteine [side 2]
Mass and charge balanced. Transport between compartments.
Compounds:
- Prolyl-Arginyl-Cysteine (MNXM744849; biggM:proargcys), C14H27N6O4S, charge 1, SMILES NC(=[NH2+])NCCC[C@H](NC(=O)C1CCCN1)C(=O)N[C@H](CS)C(=O)O

The same reaction in each source database:
- BiGG EX_proargcys_e (Exchange of ProArgCys): Prolyl-Arginyl-Cysteine [model boundary] = Prolyl-Arginyl-Cysteine [extracellular]
